Ethylketocyclazocine
organism not stated, Comparative Toxicogenomics Database, MeSH D016314

Interactions in context:
- Ethylketocyclazocine binds to and results in increased activity of OPRK1 protein (PMID 226904, 2558758, 3011487)
